MNXR162864: Triacylglycerol acylhydrolase (14:0/14:0/16:1(9Z))

Reaction: Triacylglycerol (14:0/14:0/16:1(9Z)) + H2O = (9Z)-hexadecenoate + 1,2 ditetradecanoylglycerol
Not balanced or not checked.

The same reaction in each source database:
- BiGG TAGAH_MYRS_MYRS_HDE_c (Triacylglycerol acylhydrolase (14:0/14:0/16:1(9Z))): 1,2-Diacyl-sn-glycerol (ditetradecanoyl, n-C14:0) + H+ + Hexadecenoate (n-C16:1) = H2O H2O + Triacylglycerol (14:0/14:0/16:1(9Z))
